# Retinol-binding protein 1 (gene RBP1, UniProt P02694, BMDBP01965)

Organism: Bos taurus
Type: enzyme
General function: Involved in retinal binding
Specific function: Cytoplasmic retinol-binding protein (PubMed:7744071). Accepts retinol from the transport protein STRA6, and thereby contributes to retinol uptake, storage and retinoid homeostasis.

## Associated metabolites
Vitamin A; Retinal